Complex: Chuk-Ikbkb-Ikbkg complex
Organism: Mus musculus
Source: CORUM 5.0

Subunits:
- Chuk
- Ikbkb
- Ikbkg